# Ghrl
Organism: Mus musculus
Protein name: Appetite-regulating hormone

Receptors in cell-cell communication lists:
Ghsr (Growth hormone secretagogue receptor type 1): listed by Baccin 2020, Cain 2020, CellChatDB v2, CellTalkDB, ConnectomeDB2025, LIANA mouse consensus, NicheNet v1, OmniPath ligrecextra, Skelly 2018, Yuzwa 2016; GHRELIN signalling; secreted signaling; KEGG: mmu04080; inferred from the human pair; stimulation; secreted ligand; curators' verdict: not expressed; PMID 29233536, 26425125, 10604470, 11227737, 11314756, 12907757, 15905359, 21402696, 10628755, 34417468, 15070777, 35027551
Ghrhr (Growth hormone-releasing hormone receptor): listed by Baccin 2020, Cain 2020, LIANA mouse consensus, NicheNet v1, OmniPath ligrecextra, Skelly 2018, Yuzwa 2016; predicted; secreted ligand; curators' verdict: not expressed; PMID 10461027
Gpr39 (G protein-coupled receptor 39): listed by Baccin 2020, Cain 2020, ConnectomeDB2025, LIANA mouse consensus, NicheNet v1, Skelly 2018; inferred from the human pair; secreted ligand; curators' verdict: not expressed; PMID 16284174
Ptger3 (Prostaglandin E2 receptor EP3 subtype): listed by LIANA mouse consensus, NicheNet v1; predicted
Ptgir (Prostacyclin receptor): listed by LIANA mouse consensus, NicheNet v1; predicted
Tbxa2r (Thromboxane A2 receptor): listed by LIANA mouse consensus, NicheNet v1; predicted
A0A0B4J1E4: listed by OmniPath ligrecextra; PMID 16284174
Adra1a (Alpha-1A adrenergic receptor): listed by NicheNet v1; predicted
Adra1b (Alpha-1B adrenergic receptor): listed by NicheNet v1; predicted
Adra1d (Alpha-1D adrenergic receptor): listed by NicheNet v1; predicted
Agtr1a (Type-1 angiotensin II receptor A): listed by NicheNet v1; predicted
Avpr1a (Vasopressin V1a receptor): listed by NicheNet v1; predicted
Avpr1b (Vasopressin V1b receptor): listed by NicheNet v1; predicted
Bdkrb1 (B1 bradykinin receptor): listed by NicheNet v1; predicted
Bdkrb2 (B2 bradykinin receptor): listed by NicheNet v1; predicted
Casr (Extracellular calcium-sensing receptor): listed by NicheNet v1; predicted
Cckar (Cholecystokinin receptor type A): listed by NicheNet v1; predicted
Cckbr (Gastrin/cholecystokinin type B receptor): listed by NicheNet v1; predicted
Chrm1 (Muscarinic acetylcholine receptor M1): listed by NicheNet v1; predicted
Chrm3 (Muscarinic acetylcholine receptor M3): listed by NicheNet v1; predicted
Chrm5 (Muscarinic acetylcholine receptor M5): listed by NicheNet v1; predicted
Cysltr1 (Cysteinyl leukotriene receptor 1): listed by NicheNet v1; predicted
Cysltr2 (Cysteinyl leukotriene receptor 2): listed by NicheNet v1; predicted
Ednra (Endothelin-1 receptor): listed by NicheNet v1; predicted
Ednrb (Endothelin receptor type B): listed by NicheNet v1; predicted
F2r (Proteinase-activated receptor 1): listed by NicheNet v1; predicted
F2rl1 (Proteinase-activated receptor 2): listed by NicheNet v1; predicted
F2rl2 (Proteinase-activated receptor 3): listed by NicheNet v1; predicted
F2rl3 (Proteinase-activated receptor 4): listed by NicheNet v1; predicted
Ffar1 (Free fatty acid receptor 1): listed by NicheNet v1; predicted
Ffar2 (Free fatty acid receptor 2): listed by NicheNet v1; predicted
Ffar3 (Free fatty acid receptor 3): listed by NicheNet v1; predicted
Fpr2 (Formyl peptide receptor 2): listed by NicheNet v1; predicted
Gcgr (Glucagon receptor): listed by NicheNet v1; predicted
Gnrhr (Gonadotropin-releasing hormone receptor): listed by NicheNet v1; predicted
Gpr132 (Probable G protein-coupled receptor 132): listed by NicheNet v1; predicted
Gpr17 (Uracil nucleotide/cysteinyl leukotriene receptor): listed by NicheNet v1; predicted
Gpr4 (G protein-coupled receptor 4): listed by NicheNet v1; predicted
Gpr65 (G protein-coupled receptor 65): listed by NicheNet v1; predicted
Gpr68 (G protein-coupled receptor 68): listed by NicheNet v1; predicted
Gprc6a (G protein-coupled receptor family C group 6 member A): listed by NicheNet v1; predicted
Grm1 (Metabotropic glutamate receptor 1): listed by NicheNet v1; predicted
Grm5 (Metabotropic glutamate receptor 5): listed by NicheNet v1; predicted
Grpr (Gastrin-releasing peptide receptor): listed by NicheNet v1; predicted
Hcrtr1 (Orexin/Hypocretin receptor type 1): listed by NicheNet v1; predicted
Hcrtr2 (Orexin receptor type 2): listed by NicheNet v1; predicted
Hrh1 (Histamine H1 receptor): listed by NicheNet v1; predicted
Htr2a (5-hydroxytryptamine receptor 2A): listed by NicheNet v1; predicted
Htr2b (5-hydroxytryptamine receptor 2B): listed by NicheNet v1; predicted
Htr2c (5-hydroxytryptamine receptor 2C): listed by NicheNet v1; predicted
Kiss1r (KiSS-1 receptor): listed by NicheNet v1; predicted
Lpar1 (Lysophosphatidic acid receptor 1): listed by NicheNet v1; predicted
Lpar2 (Lysophosphatidic acid receptor 2): listed by NicheNet v1; predicted
Lpar3 (Lysophosphatidic acid receptor 3): listed by NicheNet v1; predicted
Lpar4 (Lysophosphatidic acid receptor 4): listed by NicheNet v1; predicted
Lpar5 (Lysophosphatidic acid receptor 5): listed by NicheNet v1; predicted
Lpar6 (Lysophosphatidic acid receptor 6): listed by NicheNet v1; predicted
Ltb4r1: listed by NicheNet v1; predicted
Ltb4r2 (Leukotriene B4 receptor 2): listed by NicheNet v1; predicted
MLNR: listed by Yuzwa 2016
Mchr1 (Melanin-concentrating hormone receptor 1): listed by NicheNet v1; predicted
Nmbr (Neuromedin-B receptor): listed by NicheNet v1; predicted
Nmur1 (Neuromedin-U receptor 1): listed by NicheNet v1; predicted
Nmur2 (Neuromedin-U receptor 2): listed by NicheNet v1; predicted
Npffr1: listed by NicheNet v1; predicted
Npffr2 (Neuropeptide FF receptor 2): listed by NicheNet v1; predicted
Npsr1 (Neuropeptide S receptor): listed by NicheNet v1; predicted
Ntsr1 (Neurotensin receptor type 1): listed by NicheNet v1; predicted
Ntsr2 (Neurotensin receptor type 2): listed by NicheNet v1; predicted
Opn4 (Melanopsin): listed by NicheNet v1; predicted
Oxtr (Oxytocin receptor): listed by NicheNet v1; predicted
P2ry1 (P2Y purinoceptor 1): listed by NicheNet v1; predicted
P2ry10 (Putative P2Y purinoceptor 10): listed by NicheNet v1; predicted
P2ry2 (P2Y purinoceptor 2): listed by NicheNet v1; predicted
P2ry6 (P2Y purinoceptor 6): listed by NicheNet v1; predicted
Prokr1 (Prokineticin receptor 1): listed by NicheNet v1; predicted
Prokr2 (Prokineticin receptor 2): listed by NicheNet v1; predicted
Ptafr (Platelet-activating factor receptor): listed by NicheNet v1; predicted
Ptger1 (Prostaglandin E2 receptor EP1 subtype): listed by NicheNet v1; predicted
Ptgfr (Prostaglandin F2-alpha receptor): listed by NicheNet v1; predicted
Qrfpr (Pyroglutamylated RF-amide peptide receptor): listed by NicheNet v1; predicted
Tacr1 (Substance-P receptor): listed by NicheNet v1; predicted
Tacr2 (Substance-K receptor): listed by NicheNet v1; predicted
Tacr3 (Neuromedin-K receptor): listed by NicheNet v1; predicted
Trhr (Thyrotropin-releasing hormone receptor): listed by NicheNet v1; predicted
Uts2r (Urotensin-2 receptor): listed by NicheNet v1; predicted
Xcr1 (Chemokine XC receptor 1): listed by NicheNet v1; predicted